GCG
Organism: Homo sapiens

Complexes listed under this subunit:
GCG, GCGR [PDB; PDB:5yqz]
GCG x16 [Guide2Pharma, PDB; PMID 15528268, 8404634, 4305077; PDB:7xm8, PDB:6nzn]
GCG x2, GLP1R x2 [PDB; PDB:5otw, PDB:5otx, PDB:4zgm, PDB:5otu, PDB:5otv, PDB:3iol]